signal peptidase II
KEGG ortholog K03101
Symbol: lspA
EC: 3.4.23.36

Pathways
* Protein export (map03060)

Functional classification
* KEGG Orthology (KO) > Brite Hierarchies > Protein families: metabolism > Peptidases and inhibitors
* Enzymes > 3. Hydrolases > 3.4  Acting on peptide bonds (peptidases) > 3.4.23  Aspartic endopeptidases > 3.4.23.36  signal peptidase II
* Peptidases and inhibitors > Aspartic peptidases > Family A8: signal peptidase II family

Genes in model organisms
* Escherichia coli K-12 MG1655: lspA
* Bacillus subtilis subsp. subtilis 168: lspA
* Mycobacterium tuberculosis H37Rv: lspA
* Pseudomonas aeruginosa PAO1: lspA
* Synechocystis sp. PCC 6803: lspA

Cross-references
* COG: COG0597

References
* Yu F et al. Nucleotide sequence of the lspA gene, the structural gene for lipoprotein signal peptidase of Escherichia coli. FEBS Lett 173:264-8 (1984) PMID:6378662
* Zhao XJ and Wu HC. Nucleotide sequence of the Staphylococcus aureus signal peptidase II (lsp) gene. FEBS Lett 299:80-4 (1992) PMID:1544479
